Pathway: L-leucine biosynthesis
Organism: Saccharolobus islandicus (strain M.16.27) (Sulfolobus islandicus)

Class: Amino-acid biosynthesis

Sub-pathway: L-leucine from 3-methyl-2-oxobutanoate
Step 2 of 4: 3-isopropylmalate dehydratase small subunit, gene leuD (M1627_0258), UniProt C3N1A2, EC 4.2.1.33
  (2R,3S)-3-isopropylmalate = (2S)-2-isopropylmalate [RHEA:32287]
  Function: Catalyzes the isomerization between 2-isopropylmalate and 3-isopropylmalate, via the formation of 2-isopropylmaleate.
  Evidence for the pathway: by sequence model
